Curated chemical-gene interactions, Comparative Toxicogenomics Database
Organism: Homo sapiens

The compound results in decreased expression of mRNA:
- ACTB, ALDOA, DTX3L, GBP5, H1-0, LSP1, NFKB1, NRGN, POTEF, POTEKP, POTEM, SDCBP, SERPINA1, SOD2, TLR8, TPM3, ZYX (PMID 29528549)

The compound results in increased expression of mRNA:
- C12orf57, CD3D, CNIH1, FYN, H4C3, RPL9, RPS14, RPS15A, RPS27, TOR3A, TPT1 (PMID 29528549)

Interactions in context:
- [Interferon beta-1b affects the susceptibility to the compound] which affects the expression of CNR2 mRNA (PMID 28716266)

Effects on cell and tissue processes:
- the compound results in decreased cell population proliferation, in Cell Line, Tumor (PMID 25674907)
- the compound results in increased positive regulation of apoptotic process, in Cell Line, Tumor (PMID 25674907)
- the compound results in increased positive regulation of autophagy, in Cell Line, Tumor (PMID 25674907)

Compound: nabiximols (MeSH C587251)
